EC 4.1.1.39: ribulose-bisphosphate carboxylase (BRENDA) (part 5 of 12)
Reaction: 2 3-phospho-D-glycerate + 2 H+ = D-ribulose 1,5-bisphosphate + CO2 + H2O

Kim, K.; Portis, A.R., Jr. Oxygen-dependent H2O2 production by Rubisco (2004), FEBS Lett., 571, 124-128.
Organisms: Chlamydomonas reinhardtii, Rhodospirillum rubrum, Spinacia oleracea
Substrates and products: D-ribulose 1,5-bisphosphate + O2 -> pentodiulose-1,5-bisphosphate + H2O2 [Spinacia oleracea]; D-ribulose 1,5-bisphosphate + O2 -> pentodiulose-1,5-bisphosphate + H2O2 (enzyme from Chlamydomonas reinhardtii produces more H2O2 than the enzyme from Spinacia oleracea) [Chlamydomonas reinhardtii]; D-ribulose 1,5-bisphosphate + O2 -> pentodiulose-1,5-bisphosphate + H2O2 (enzyme from Rhodospirillum rubrum produces more H2O2 than the enzyme from Spinacia oleracea) [Rhodospirillum rubrum]
Inhibitors (-): D-glycero-2,3-pentodiulose-1,5-bisphosphate (potent inhibitor of activity with D-ribulose 1,5-bisphosphate) [Chlamydomonas reinhardtii, Rhodospirillum rubrum, Spinacia oleracea]
Names used: Rubisco [Chlamydomonas reinhardtii, Spinacia oleracea, Rhodospirillum rubrum]

Marcus, Y.; Altman-Gueta, H.; Finkler, A.; Gurevitz, M. Mutagenesis at two distinct phosphate-binding sites unravels their differential roles in regulation of Rubisco activation and catalysis (2005), J. Bacteriol., 187, 4222-4228.
Organisms: Synechocystis sp.
Protein: strain PCC 6803
Substrates and products: D-ribulose 1,5-bisphosphate + CO2 + H2O -> 3-phospho-D-glycerate
Inhibitors (-): phosphate
Ki: 0.67 mM for phosphate (mutant enzyme H327Q); 5.7 mM for phosphate (mutant enzyme K305E); 5.8 mM for phosphate (wild-type enzyme); 6 mM for phosphate (mutant enzyme R134A); 6.3 mM for phosphate (mutant enzyme H298A)
KM: 0.14 mM for D-ribulose 1,5-bisphosphate (wild-type enzyme); 0.161 mM for CO2 (mutant enzyme R134A); 0.179 mM for D-ribulose 1,5-bisphosphate (mutant enzyme H310A); 0.181 mM for CO2 (wild-type enzyme); 0.185 mM for CO2 (mutant enzyme K305A); 0.19 mM for CO2 (mutant enzyme K305E); 0.199 mM for D-ribulose 1,5-bisphosphate (mutant enzyme K305A); 0.212 mM for D-ribulose 1,5-bisphosphate (mutant enzyme R134A); 0.242 mM for D-ribulose 1,5-bisphosphate (mutant enzyme K305E); 0.267 mM for D-ribulose 1,5-bisphosphate (mutant enzyme H298A); 0.387 mM for D-ribulose 1,5-bisphosphate (mutant enzyme H310D); 0.49 mM for D-ribulose 1,5-bisphosphate (mutant enzyme H327Q)
kcat: 0.72 s-1 for D-ribulose 1,5-bisphosphate (mutant enzyme H298A); 1.53 s-1 for D-ribulose 1,5-bisphosphate (mutant enzyme H327Q); 2.95 s-1 for D-ribulose 1,5-bisphosphate (mutant enzyme K305A); 2.97 s-1 for D-ribulose 1,5-bisphosphate (mutant enzyme R134A); 3.08 s-1 for D-ribulose 1,5-bisphosphate (mutant enzyme H310D); 3.08 s-1 for D-ribulose 1,5-bisphosphate (mutant enzyme K305E); 9 s-1 for D-ribulose 1,5-bisphosphate (mutant enzyme H310A); 9.08 s-1 for D-ribulose 1,5-bisphosphate (wild-type enzyme)
Variants: H310A (turnover number for D-ribulose 1,5-bisphosphate is nearly identical to wild-type value, 1.3fold increase in KM-value for D-ribulose 1,5-bisphosphate); H310D (2.9fold decrease in turnover number for D-ribulose 1,5-bisphosphate, 2.8fold increase in KM-value for D-ribulose 1,5-bisphosphate); H327Q (5.9fold decrease in turnover number for D-ribulose 1,5-bisphosphate, 3.5fold increase in KM-value for D-ribulose 1,5-bisphosphate, 8.7fold decrease in Ki-value for phosphate); H398A (12.7fold decrease in turnover number for D-ribulose 1,5-bisphosphate, 1.9fold increase in KM-value for D-ribulose 1,5-bisphosphate); K305A (3.1fold decrease in turnover number for D-ribulose 1,5-bisphosphate, 1.4fold increase in KM-value for D-ribulose 1,5-bisphosphate); K305E (2.9fold decrease in turnover number for D-ribulose 1,5-bisphosphate, 1.7fold increase in KM-value for D-ribulose 1,5-bisphosphate); R134A (3.1fold decrease in turnover number for D-ribulose 1,5-bisphosphate, 1.5fold increase in KM-value for D-ribulose 1,5-bisphosphate)

Yosef, I.; Irihimovitch, V.; Knopf, J.A.; Cohen, I.; Orr-Dahan, I.; Nahum, E.; Keasar, C.; Shapira, M. RNA binding activity of the ribulose-1,5-bisphosphate carboxylase/oxygenase large subunit from Chlamydomonas reinhardtii (2004), J. Biol. Chem., 279, 10148-10156.
Organisms: Chlamydomonas reinhardtii
Substrates and products: the large subunit of the enzyme can bind RNA in its oxidized form, although in a nonspecific manner
Names used: Rubisco

Satagopan, S.; Spreitzer, R.J. Substitutions at the Asp-473 latch residue of Chlamydomonas ribulose bisphosphate carboxylase/oxygenase cause decreases in carboxylation efficiency and CO(2)/O(2) specificity (2004), J. Biol. Chem., 279, 14240-14244.
Organisms: Chlamydomonas reinhardtii
Variants: D473A (mutation causes 87% decrease in carboxylation catalytic efficiency and about 15% decrease in CO2/O2 specificity); D473E (mutation causes 87% decrease in carboxylation catalytic efficiency and about 15% decrease in CO2/O2 specificity)

Smith, S.A.; Tabita, F.R. Glycine 176 affects catalytic properties and stability of the Synechococcus sp. strain PCC6301 ribulose-1,5-bisphosphate carboxylase/oxygenase (2004), J. Biol. Chem., 279, 25632-25637.
Organisms: Synechococcus sp., Synechococcus sp. PCC6301
Substrates and products: D-ribulose 1,5-bisphosphate + CO2 + H2O -> 3-phospho-D-glycerate [Synechococcus sp., Synechococcus sp. PCC6301]
KM: 0.04 mM for D-ribulose 1,5-bisphosphate (mutant enzyme G176A) [Synechococcus sp.]; 0.0447 mM for D-ribulose 1,5-bisphosphate (wild-type enzyme) [Synechococcus sp.]; 0.0916 mM for D-ribulose 1,5-bisphosphate (mutant enzyme G176N) [Synechococcus sp.]; 0.1 mM for D-ribulose 1,5-bisphosphate (mutant enzyme G176D) [Synechococcus sp.]
kcat: 0.3 s-1 for D-ribulose 1,5-bisphosphate (mutant enzyme G176D) [Synechococcus sp.]; 0.4 s-1 for D-ribulose 1,5-bisphosphate (mutant enzyme G176N) [Synechococcus sp.]; 1.3 s-1 for D-ribulose 1,5-bisphosphate (mutant enzyme G176A) [Synechococcus sp.]; 3.5 s-1 for D-ribulose 1,5-bisphosphate (wild-type enzyme) [Synechococcus sp.]
Variants: G176A (2.7fold decrease in turnover number for D-ribulose 1,5-bisphosphate, KM-value for D-ribulose 1,5-bisphosphate is nearly identical to wild-type value) [Synechococcus sp.]; G176D (11.7fold decrease in turnover number for D-ribulose 1,5-bisphosphate, 2.2fold increase in KM-value for D-ribulose 1,5-bisphosphate) [Synechococcus sp.]; G176N (8.75fold decrease in turnover number for D-ribulose 1,5-bisphosphate, 2fold increase in KM-value for D-ribulose 1,5-bisphosphate) [Synechococcus sp.]
Names used: ribulose-1,5-bisphosphate carboxylase/oxygenase [Synechococcus sp.]

Carvalho, L.C.; Esquivel, M.G.; Martins, I.; Ricardo, C.P.; Amancio, S. Monitoring the stability of Rubisco in micropropagated grapevine (Vitis vinifera L.) by two-dimensional electrophoresis (2005), J. Plant Physiol., 162, 365-374.
Organisms: Vitis vinifera
Protein: var. Touriga
Source tissue: plantlet
Stability: monitoring the stability of Rubisco in micropropagated Vitis vinifera by two-dimensional electrophoresis

Schwender, J.; Goffman, F.; Ohlrogge, J.B.; Shachar-Hill, Y. Rubisco without the Calvin cycle improves the carbon efficiency of developing green seeds (2004), Nature, 432, 779-782.
Organisms: Brassica napus
Natural substrates and products: D-ribulose 1,5-bisphosphate + CO2 + H2O -> 3-phospho-D-glycerate (in developing embryos the enzyme acts without the calvin cycle and in previously undescribed metabolic context to increase efficiency of carbon use during the formation of oil. In comparison with glycolysis, this metabolic conversion provides 20% more acetyl-CoA for fatty-acid synthesis and results in 40% less loss of carbon as CO2)
Source tissue: embryo (developing); seed (green)

Anderson, L.E.; Carol, A.A. Enzyme co-localization with rubisco in pea leaf chloroplasts (2004), Photosynth. Res., 82, 49-58.
Organisms: Pisum sativum
Protein: var. Little Marvel
Localisation: chloroplast stroma (carbonic anhydrase, phosphoribulokinase, phosphoglycerate kinase and Rubisco activase are near neighbors of Rubisco in the leaf chloroplast stroma)
Source tissue: leaf

Kim, K.; Portis, A.R., Jr. Kinetic analysis of the slow inactivation of Rubisco during catalysis: effects of temperature, O2 and Mg2+ (2006), Photosynth. Res., 87, 195-204.
Organisms: Spinacia oleracea
Stability: when assayed in vitro, the enzyme itself exhibits a slow loss of activity even with saturating levels of all reaction components. This slow inactivation is facilitated by high temperature, low concentration of CO2 or Mg2+ and high O2

Haldimann, P.; Feller, U. Inhibition of photosynthesis by high temperature in oak (Quercus pubescens L.) leaves grown under natural conditions closely correlates with a reversible heat-dependent reduction of the activation state of ribulose-1,5-bisphosphate carboxylase/oxygenase (2004), Plant Cell Environ., 27, 1169-1183.
Organisms: Quercus pubescens
Activators (+): the activation state of the enzyme decreases from about 90% at 25°C to less than 30% at 45°C
Source tissue: leaf
Organism: Quercus pubescens

Salvucci, M.E.; Crafts-Brandner, S.J. Relationship between the heat tolerance of photosynthesis and the thermal stability of rubisco activase in plants from contrasting thermal environments (2004), Plant Physiol., 134, 1460-1470.
Organisms: Deschampsia antarctica, Larrea tridentata
Activators (+): optimal activation of the enzyme in intact Deschampsia antarctica at about 20°C [Deschampsia antarctica]; optimal activation of the enzyme in intact Larrea tridentata at about 30°C [Larrea tridentata]

Cen, Y.P.; Sage, R.F. The regulation of Rubisco activity in response to variation in temperature and atmospheric CO2 partial pressure in sweet potato (2005), Plant Physiol., 139, 979-990.
Organisms: Ipomoea batatas
Natural substrates and products: D-ribulose 1,5-bisphosphate + CO2 + H2O -> 3-phospho-D-glycerate (regulation of Rubisco activity in response to variation in temperature and atmospheric CO2 partial pressure)

Spreitzer, R.J.; Peddi, S.R.; Satagopan, S. Phylogenetic engineering at an interface between large and small subunits imparts land-plant kinetic properties to algal Rubisco (2005), Proc. Natl. Acad. Sci. USA, 102, 17225-17230.
Organisms: Chlamydomonas reinhardtii
Variants: C256F/K258R/I265V (mutant strain grows poorly on minimal medium at 35°C); V221C/V235I (growth phenotype of mutant strain is indistinguishable from wild-type, kinetic constants are not significantly different from those of wild-type enzyme); V221C/V235I/C256F/K258R/I265V (mutant grows significantly better than mutant C256F/K258R/I265V on minimal medium at 35°C); V235I (growth phenotype of mutant strain is indistinguishable from wild-type, kinetic constants are not significantly different from those of wild-type enzyme)

Parikh, M.R.; Greene, D.N.; Woods, K.K.; Matsumura, I. Directed evolution of RuBisCO hypermorphs through genetic selection in engineered E. coli (2006), Protein Eng. Des. Sel., 19, 113-119.
Organisms: Synechococcus sp., Synechococcus sp. PCC 7942
Protein: PCC7942 [Synechococcus sp., Synechococcus sp. PCC 7942]
Cloning: partial reconstruction of the calvin cycle in Escherichia coli and its application in the directed evolution of RuBisCO hypermorphs [Synechococcus sp.]

Jin, S.; Hong, J.; Li, X.; Jiang, D. Antisense inhibition of Rubisco activase increases Rubisco content and alters the proportion of Rubisco activase in stroma and thylakoids in chloroplasts of rice leaves (2006), Ann. Bot., 97, 739-744.
Organisms: Oryza sativa
Protein: ZhongHua 11
Substrates and products: D-ribulose 1,5-bisphosphate + CO2 + H2O => 3-phospho-D-glycerate
Localisation: chloroplast; chloroplast stroma; chloroplast thylakoid
Source tissue: leaf
Names used: ribulose-1,5-bisphosphate carboxylase/oxygenase; Rubisco

Yoshida, S.; Atomi, H.; Imanaka, T. Engineering of a type III Rubisco from a hyperthermophilic archaeon in order to enhance catalytic performance in mesophilic host cells (2007), Appl. Environ. Microbiol., 73, 6254-6261.
Organisms: Thermococcus kodakarensis
Substrates and products: D-ribulose 1,5-bisphosphate + CO2 + H2O -> 3-phospho-D-glycerate; D-ribulose 1,5-bisphosphate + O2 -> 3-phospho-D-glycerate + 2-phosphoglycolate
Activators (+): a solution containing 10 mM NaHCO3, 10 mM MgCl2, and 10 mM Bicine-NaOH (pH 8.3) is used for enzyme activation
KM: 0.052 mM for CO2 (wild type enzyme, at 25°C); 0.9 mM for O2 (wild type enzyme, at 25°C)
kcat: 0.25 s-1 for CO2 (wild type enzyme, at 25°C); 0.38 s-1 for O2 (wild type enzyme, at 25°C)
Variants: Mutants SP1 and SP2 harbor mutations in the nonconserved residues of loop 6 leading to strongly decreased specific activities. Within alpha-helix 6, SP3 contains a single amino acid substitution from valine to threonine leading to increased specific activity. Mutant SP4 has substitutions in five consecutive amino acid residues leading to increased specific activity. SP5 has a 6-amino-acid substitution in alpha-helix 6 leading to decreased specific activity, while SP6 has 11 substitutions in alpha-helix 6 leading to 31% increased specific activity. In SP7, the entire loop 6/alpha-helix 6 region is replaced with the corresponding region of spinach Rubisco resulting in strongly depressed specific activity.; V330T (negative effect on Rbc activity)
Thermal stability: 90-100 °C (the half life of the wild type enzyme is about 5fold lower at 100°C than at 90°C)
Cloning: expressed in Escherichia coli BL21(DE3)CodonPlus RIL cells
Purification: PD-10 gel filtration
Names used: Rbc; Rubisco; type III ribulose 1,5-bisphosphate carboxylase/oxygenase

Liu, C.; Hong, F.S.; Wu, K.; Ma, H.B.; Zhang, X.G.; Hong, C.J.; Wu, C.; Gao, F.Q.; Yang, F.; Zheng, L.; Wang, X.F.; Liu, T.; Xie, Y.N.; Xu, J.H.; Li, Z.R. Effect of Nd3+ ion on carboxylation activity of ribulose-1,5-bisphosphate carboxylase/oxygenase of spinach (2006), Biochem. Biophys. Res. Commun., 342, 36-43.
Organisms: Spinacia oleracea
Substrates and products: D-ribulose 1,5-bisphosphate + CO2 + H2O -> 3-phospho-D-glycerate
Metals and ions: Nd3+ (activates Rubisco carboxylase activity 2.4fold)
Source tissue: leaf
Subunits: dimer (1 * 55000 + 1 * 14000, SDS-PAGE)
Molecular weight: 14000 Da (1 * 55000 + 1 * 14000, SDS-PAGE); 55000 Da (1 * 55000 + 1 * 14000, SDS-PAGE)
Names used: ribulose-1,5-bisphosphate carboxylase/oxygenase; Rubisco

Karkehabadi, S.; Satagopan, S.; Taylor, T.C.; Spreitzer, R.J.; Andersson, I. Structural analysis of altered large-subunit loop-6/carboxy-terminus interactions that influence catalytic efficiency and CO2/O2 specificity of ribulose-1,5-bisphosphate carboxylase/oxygenase (2007), Biochemistry, 46, 11080-11089.
Organisms: Chlamydomonas reinhardtii, Chlamydomonas reinhardtii 2137 mt+
Substrates and products: D-ribulose 1,5-bisphosphate + CO2 + H2O -> 3-phospho-D-glycerate [Chlamydomonas reinhardtii, Chlamydomonas reinhardtii 2137 mt+]; D-ribulose 1,5-bisphosphate + O2 -> 3-phospho-D-glycerate + 2-phosphoglycolate [Chlamydomonas reinhardtii, Chlamydomonas reinhardtii 2137 mt+]
Variants: D473E (altered CO2/O2 specificity) [Chlamydomonas reinhardtii]; G344S (decrease in CO2/O2 specificity) [Chlamydomonas reinhardtii]; T342I (altered CO2/O2 specificity) [Chlamydomonas reinhardtii]; T342I (decrease in CO2/O2 specificity) [Chlamydomonas reinhardtii]; V331A (altered CO2/O2 specificity) [Chlamydomonas reinhardtii]; V331A/G344S (altered CO2/O2 specificity) [Chlamydomonas reinhardtii]; V331A/T342I (altered CO2/O2 specificity) [Chlamydomonas reinhardtii]
Crystal structure: hanging drop vapour diffusion method using 50 mM HEPES (pH 7.5), 0.05-0.2 M NaCl, 7-12% poly(ethylene glycol) 4000, 10 mM NaHCO3, and 5 mM MgCl2 [Chlamydomonas reinhardtii]
Purification: Superdex-200 Hiload 16/60 gel filtration and MonoQ anion exchange column chromatography [Chlamydomonas reinhardtii]
Names used: ribulose-1,5-bisphosphate carboxylase/oxygenase [Chlamydomonas reinhardtii]; Rubisco [Chlamydomonas reinhardtii]

Mueller-Cajar, O.; Morell, M.; Whitney, S.M. Directed evolution of Rubisco in Escherichia coli reveals a specificity-determining hydrogen bond in the form II enzyme (2007), Biochemistry, 46, 14067-14074.
Organisms: Rhodospirillum rubrum
Protein: cbbM (P04718)
Substrates and products: D-ribulose 1,5-bisphosphate + CO2 + H2O -> 3-phospho-D-glycerate; D-ribulose 1,5-bisphosphate + O2 -> 3-phospho-D-glycerate + 2-phosphoglycolate
Inhibitors (-): D-fructose-1,6-bisphosphate; O2
Ki: 0.116 mM for O2 (mutant enzyme H44N, at 25°C, pH 8); 0.153 mM for O2 (mutant enzyme D117H, at 25°C, pH 8); 0.159 mM for O2 (wild type enzyme, at 25°C, pH 8); 0.185 mM for O2 (mutant enzyme H44Q, at 25°C, pH 8); 0.199 mM for O2 (mutant enzyme D117V, at 25°C, pH 8); 0.245 mM for D-fructose-1,6-bisphosphate (mutant enzyme D117H, at 25°C, pH 8); 0.32 mM for D-fructose-1,6-bisphosphate (mutant enzyme H44N, at 25°C, pH 8); 0.347 mM for D-fructose-1,6-bisphosphate (mutant enzyme D117V, at 25°C, pH 8); 0.348 mM for D-fructose-1,6-bisphosphate (mutant enzyme H44Q, at 25°C, pH 8); 0.465 mM for D-fructose-1,6-bisphosphate (wild type enzyme, at 25°C, pH 8)
KM: 0.149 mM for CO2 (wild type enzyme, at 25 °C, pH 8); 0.192 mM for CO2 (mutant enzyme D117H, at 25 °C, pH 8); 0.196 mM for CO2 (mutant enzyme D117V, at 25 °C, pH 8); 0.204 mM for CO2 (mutant enzyme H44N, at 25 °C, pH 8); 0.301 mM for CO2 (mutant enzyme H44Q, at 25 °C, pH 8)
kcat: 1 s-1 for O2 (mutant enzyme H44N, at 25°C, pH 8); 1.1 s-1 for O2 (mutant enzyme D117H, at 25°C, pH 8); 1.2 s-1 for O2 (mutant enzyme H44Q, at 25°C, pH 8); 1.4 s-1 for O2 (wild type enzyme, at 25°C, pH 8); 1.5 s-1 for O2 (mutant enzyme D117V, at 25°C, pH 8); 7.4 s-1 for CO2 (mutant enzyme D117V, at 25°C, pH 8); 7.5 s-1 for CO2 (mutant enzyme D117H, at 25°C, pH 8); 9.3 s-1 for CO2 (mutant enzyme H44Q, at 25°C, pH 8); 9.8 s-1 for CO2 (mutant enzyme H44N, at 25°C, pH 8); 12.3 s-1 for CO2 (wild type enzyme, at 25°C, pH 8)
Variants: D117H (40% reduced CO2/O2 specificity); D117V (40% reduced CO2/O2 specificity); H44N (40% reduced CO2/O2 specificity); H44Q (40% reduced CO2/O2 specificity); K191M (inactive)
Subunits: dimer
Cloning: expressed in Escherichia coli XL1-Blue cells
Names used: Form II Rubisco (dimeric form); ribulose-1,5-bisphosphate carboxylase/oxygenase; Rubisco

Burisch, C.; Wildner, G.F.; Schlitter, J. Bioinformatic tools uncover the C-terminal strand of Rubiscos large subunit as hot-spot for specificity-enhancing mutations (2007), FEBS Lett., 581, 741-748.
Organisms: Synechococcus sp., Synechococcus sp. PCC6301
Substrates and products: D-ribulose 1,5-bisphosphate + CO2 + H2O -> 3-phospho-D-glycerate [Synechococcus sp., Synechococcus sp. PCC6301]; D-ribulose 1,5-bisphosphate + O2 -> 3-phospho-D-glycerate + 2-phosphoglycolate [Synechococcus sp., Synechococcus sp. PCC6301]
Variants: A340D (5% increase in specificity compared to the wild type enzyme) [Synechococcus sp.]; E470P (the mutation loses the internal salt bridge and leads to altered surface electrostatics) [Synechococcus sp.]; K474T (the mutation loses the internal salt bridge and leads to altered surface electrostatics) [Synechococcus sp.]
Names used: Rubisco [Synechococcus sp.]

Kreel, N.E.; Tabita, F.R. Substitutions at methionine 295 of Archaeoglobus fulgidus ribulose-1,5-bisphosphate carboxylase/oxygenase affect oxygen binding and CO2/O2 specificity (2007), J. Biol. Chem., 282, 1341-1351.
Organisms: Archaeoglobus fulgidus
Substrates and products: D-ribulose 1,5-bisphosphate + CO2 + H2O -> 3-phospho-D-glycerate; D-ribulose 1,5-bisphosphate + O2 -> 3-phospho-D-glycerate + 2-phosphoglycolate
Inhibitors (-): O2 (competitive inhibitor with respect to CO2, assay in the presence of oxygen and high levels of CO2 results in substantial loss (85-90%) of activity compared with assays performed under strictly anaerobic conditions)
KM: 0.005 mM for O2 (wild type enzyme, at 83°C); 0.0205 mM for D-ribulose 1,5-bisphosphate (wild type enzyme, at 83°C); 0.021 mM for D-ribulose 1,5-bisphosphate (mutant enzyme M295D, at 83°C); 0.024 mM for O2 (mutant enzyme M295D, at 83°C); 0.051 mM for CO2 (wild type enzyme, at 83°C); 0.058 mM for CO2 (mutant enzyme M295D, at 83°C)
kcat: 17.7 s-1 for D-ribulose 1,5-bisphosphate (mutant enzyme M295D, at 83°C); 23.1 s-1 for D-ribulose 1,5-bisphosphate (wild type enzyme, at 83°C)
Variants: M295D (less sensitive to oxygen compared with the wild-type enzyme, retains 35-40% of activity after exposing to O2); M295D/S363I (less sensitive to oxygen compared with the wild-type enzyme, retains 82% of activity after exposing to O2); M295D/S363V (less sensitive to oxygen compared with the wild-type enzyme, retains 86% of activity after exposing to O2); S363I (less sensitive to oxygen compared with the wild-type enzyme); S363V (less sensitive to oxygen compared with the wild-type enzyme)
Subunits: homodimer (2 * 48500, SDS-PAGE)
Molecular weight: 48500 Da (2 * 48500, SDS-PAGE)
Temperature optimum: 83 °C
Temperature range: 23-93 °C
Cloning: expressed in Escherichia coli strain BL21
Purification: Q-Sepharose column chromatography, Superose 12 gel filtration, and phenyl-Sepharose column chromatography
Names used: form III ribulose-1,5-bisphosphate carboxylase/oxygenase; RbcL2; Rubisco

Galmes, J.; Medrano, H.; Flexas, J. Acclimation of Rubisco specificity factor to drought in tobacco: discrepancies between in vitro and in vivo estimations (2006), J. Exp. Bot., 57, 3659-3667.
Organisms: Nicotiana tabacum
Substrates and products: D-ribulose 1,5-bisphosphate + CO2 + H2O -> 3-phospho-D-glycerate; D-ribulose 1,5-bisphosphate + O2 -> 3-phospho-D-glycerate + 2-phosphoglycolate
Source tissue: leaf
Purification: HiTrap Q HP column chromatography and G25 Sephadex gel filtration
Names used: ribulose-1,5-bisphosphate carboxylase/oxygenase; Rubisco

McNevin, D.; von Caemmerer, S.; Farquhar, G. Determining RuBisCO activation kinetics and other rate and equilibrium constants by simultaneous multiple non-linear regression of a kinetic model (2006), J. Exp. Bot., 57, 3883-3900.
Organisms: Spinacia oleracea
Substrates and products: D-ribulose 1,5-bisphosphate + CO2 + H2O -> 3-phospho-D-glycerate; D-ribulose 1,5-bisphosphate + O2 -> 3-phospho-D-glycerate + 2-phosphoglycolate
Metals and ions: Mg2+ (activates at high concentrations (25 mM), the binding affinity constant for Mg2+ is 0.2 mM)
Activators (+): CO2 (activates at high concentrations)
KM: 0.0015 mM for D-ribulose 1,5-bisphosphate; 0.01 mM for CO2
Source tissue: leaf
Purification: polyethylene glycol precipitation and Protein-Pak Q column chromatography
Names used: D-ribulose-1,5-bisphosphate carboxylase/oxygenase; Rubisco

Caldwell, P.E.; MacLean, M.R.; Norris, P.R. Ribulose bisphosphate carboxylase activity and a Calvin cycle gene cluster in Sulfobacillus species (2007), Microbiology, 153, 2231-2240.
Organisms: Acidithiobacillus ferrooxidans, Sulfobacillus acidophilus, Sulfobacillus thermosulfidooxidans, Sulfobacillus thermosulfidooxidans BC1
Protein: strain DSMZ 583 [Acidithiobacillus ferrooxidans]; strain DSMZ 1033 [Sulfobacillus acidophilus]
Substrates and products: D-ribulose 1,5-bisphosphate + CO2 + H2O -> 3-phospho-D-glycerate [Acidithiobacillus ferrooxidans, Sulfobacillus acidophilus, Sulfobacillus thermosulfidooxidans, Sulfobacillus thermosulfidooxidans BC1]
Activators (+): not influenced by Triton X-100 [Sulfobacillus thermosulfidooxidans]; Triton X-100 (0.03-0.05% (v/v)) [Acidithiobacillus ferrooxidans]
KM: 0.046 mM for CO2 (apparent value) [Sulfobacillus thermosulfidooxidans]; 0.054 mM for CO2 (apparent value) [Acidithiobacillus ferrooxidans]; 0.072 mM for D-ribulose 1,5-bisphosphate (apparent value) [Sulfobacillus thermosulfidooxidans]; 0.088 mM for D-ribulose 1,5-bisphosphate (apparent value) [Acidithiobacillus ferrooxidans]
Molecular weight: 53000 Da (SDS-PAGE) [Sulfobacillus acidophilus]; 54000 Da (SDS-PAGE) [Sulfobacillus thermosulfidooxidans]
Purification: partial with ammonium sulfate precipitation and ultracentrifugation [Acidithiobacillus ferrooxidans, Sulfobacillus acidophilus, Sulfobacillus thermosulfidooxidans]
Names used: red-type form I RuBisCO [Sulfobacillus acidophilus]; ribulose bisphosphate carboxylase/oxygenase [Acidithiobacillus ferrooxidans, Sulfobacillus acidophilus, Sulfobacillus thermosulfidooxidans]; Rubisco [Acidithiobacillus ferrooxidans, Sulfobacillus acidophilus, Sulfobacillus thermosulfidooxidans]

Flexas, J.; Ribas-Carbo, M.; Bota, J.; Galmes, J.; Henkle, M.; Martinez-Canellas, S.; Medrano, H. Decreased Rubisco activity during water stress is not induced by decreased relative water content but related to conditions of low stomatal conductance and chloroplast CO2 concentration (2006), New Phytol., 172, 73-82.
Organisms: Glycine max, Nicotiana tabacum
Substrates and products: D-ribulose 1,5-bisphosphate + CO2 + H2O -> 3-phospho-D-glycerate [Nicotiana tabacum, Glycine max]
Localisation: chloroplast [Nicotiana tabacum, Glycine max]
Source tissue: leaf [Nicotiana tabacum, Glycine max]
Names used: Rubisco [Nicotiana tabacum, Glycine max]

Snir, A.; Gurevitz, M.; Marcus, Y. Alterations in Rubisco activity and in stomatal behavior induce a daily rhythm in photosynthesis of aerial leaves in the amphibious-plant Nuphar lutea (2006), Photosynth. Res., 90, 233-242.
Organisms: Nuphar lutea
Substrates and products: D-ribulose 1,5-bisphosphate + CO2 + H2O -> 3-phospho-D-glycerate
Metals and ions: Mg2+ (Rubisco activity without preactivation with 5 mM MgCl2 is 1/3-1/2 of that of the fully activated enzyme)
Source tissue: leaf (aerial leaf)
Names used: Rubisco

Pandey, D.M.; Kim, J.; Lee, W.; Yeo, U. Changes in contents of photosynthetic pigments and ribulose-1,5-bisphosphate carboxylase activity during the development of globular somatic embryo into the plantlet of Siberian ginseng (2006), Photosynthetica, 44, 221-226.
Organisms: Eleutherococcus senticosus
Protein: Siberian ginseng
Substrates and products: D-ribulose 1,5-bisphosphate + CO2 + H2O -> 3-phospho-D-glycerate
Source tissue: hypocotyl
Names used: RuBPC

Wu, H.R.; Li, L.B.; Jing, Y.X.; Kuang, T.Y. Over-and anti-sense expressions of the large isoform of ribulose-1,5-bisphosphate carboxylase/oxygenase activase gene in Oryza sativa affect the photosynthetic capacity (2007), Photosynthetica, 45, 194-201.
Organisms: Oryza sativa
Protein: variant Oryza sativa japonica, cultivar Nipponbare
Substrates and products: D-ribulose 1,5-bisphosphate + CO2 + H2O -> 3-phospho-D-glycerate
Names used: ribulose-1,5-bisphosphate carboxylase/oxygenase; RuBPCO

Yamori, W.; Suzuki, K.; Noguchi, K.; Nakai, M.; Terashima, I. Effects of Rubisco kinetics and Rubisco activation state on the temperature dependence of the photosynthetic rate in spinach leaves from contrasting growth temperatures (2006), Plant Cell Environ., 29, 1659-1670.
Organisms: Spinacia oleracea
Protein: cultivar Torai
Substrates and products: D-ribulose 1,5-bisphosphate + CO2 + H2O -> 3-phospho-D-glycerate; D-ribulose 1,5-bisphosphate + O2 -> 3-phospho-D-glycerate + 2-phosphoglycolate
Metals and ions: Mg2+ (20 mM)
Activators (+): NaHCO3 (20 mM)
Localisation: chloroplast; chloroplast stroma
Source tissue: leaf
Temperature optimum: 25 °C (Rubisco from leaves grown at low temperatures); 30 °C (Rubisco from leaves grown at high temperatures)
Thermal stability: 60-65 °C (Rubisco from leaves grown at high temperatures is stable even at 62.5°C. Rubisco from leaves grown at low temperatures decreases its activity above 60°C. The activity of low temperature-Rubisco after the treatment at 65°C is less than that of high temperature-Rubisco by 50%, the Rubisco activation state decreases with increasing temperature above the growth temperature)
Purification: Mono-Q column chromatography
Names used: Rubisco

Sharwood, R.E.; von Caemmerer, S.; Maliga, P.; Whitney, S.M. The catalytic properties of hybrid Rubisco comprising tobacco small and sunflower large subunits mirror the kinetically equivalent source rubiscos and can support tobacco growth (2008), Plant Physiol., 146, 83-96.
Organisms: Helianthus annuus
Protein: rbcL (P45738)
Substrates and products: D-ribulose 1,5-bisphosphate + CO2 + H2O -> 3-phospho-D-glycerate; D-ribulose 1,5-bisphosphate + O2 -> 3-phospho-D-glycerate + 2-phosphoglycolate
Source tissue: leaf
Cloning: large subunit expressed in Nicotiana tabacum
Purification: Q-Sepharose column chromatography
Names used: ribulose-1,5-bisphosphate carboxylase/oxygenase; Rubisco

Tcherkez, G.G.; Farquhar, G.D.; Andrews, T.J. Despite slow catalysis and confused substrate specificity, all ribulose bisphosphate carboxylases may be nearly perfectly optimized (2006), Proc. Natl. Acad. Sci. USA, 103, 7246-7251.
Organisms: Allochromatium vinosum, Amaranthus hybridus, Atriplex glabriuscula, Chlamydomonas reinhardtii, Euglena gracilis, Galdieria sulphuraria, Griffithsia monilis, Nicotiana tabacum, Oryza sativa, Phaeodactylum tricornutum, Rhodospirillum rubrum, Sorghum bicolor, Spinacia oleracea, Synechococcus sp., Synechococcus sp. 6301, Synechococcus sp. 7002, Trichormus variabilis, Triticum aestivum, Zea mays
Substrates and products: D-ribulose 1,5-bisphosphate + CO2 + H2O -> 3-phospho-D-glycerate [Chlamydomonas reinhardtii, Triticum aestivum, Euglena gracilis, Spinacia oleracea, Zea mays, Nicotiana tabacum, Galdieria sulphuraria, Sorghum bicolor, Rhodospirillum rubrum, Oryza sativa, Synechococcus sp., Allochromatium vinosum, Amaranthus hybridus, Trichormus variabilis, Phaeodactylum tricornutum, Griffithsia monilis, Atriplex glabriuscula, Synechococcus sp. 6301, Synechococcus sp. 7002]; D-ribulose 1,5-bisphosphate + O2 -> 3-phospho-D-glycerate + 2-phosphoglycolate [Chlamydomonas reinhardtii, Triticum aestivum, Euglena gracilis, Spinacia oleracea, Zea mays, Nicotiana tabacum, Galdieria sulphuraria, Sorghum bicolor, Rhodospirillum rubrum, Oryza sativa, Synechococcus sp., Allochromatium vinosum, Amaranthus hybridus, Trichormus variabilis, Phaeodactylum tricornutum, Griffithsia monilis, Atriplex glabriuscula, Synechococcus sp. 6301, Synechococcus sp. 7002]
KM: 0.0033 mM for CO2 (at pH 8.3) [Galdieria sulphuraria]; 0.0093 mM for CO2 (at pH 8.3) [Griffithsia monilis]; 0.011 mM for CO2 (at pH 8.3) [Nicotiana tabacum]; 0.014 mM for CO2 (at pH 8) [Triticum aestivum]; 0.014 mM for CO2 (at pH 8.3) [Spinacia oleracea]; 0.016 mM for CO2 (at pH 8.3) [Amaranthus hybridus]; 0.028 mM for CO2 (at pH 8.3) [Phaeodactylum tricornutum]; 0.029 mM for CO2 (at pH 8.3) [Chlamydomonas reinhardtii]; 0.03 mM for CO2 (at pH 8.3) [Sorghum bicolor]; 0.034 mM for CO2 (at pH 8.3) [Zea mays]; 0.037 mM for CO2 (at pH 8.0) [Allochromatium vinosum]; 0.08 mM for CO2 (at pH 7.8) [Rhodospirillum rubrum]; 0.246 mM for CO2 (at pH 7.8) [Synechococcus sp.]; 0.34 mM for CO2 (at pH 7.8) [Synechococcus sp.]
kcat: 1.2 s-1 for CO2 (at pH 8.3) [Galdieria sulphuraria]; 2.5 s-1 for CO2 (at pH 8) [Triticum aestivum]; 2.6 s-1 for CO2 (at pH 8.3) [Griffithsia monilis]; 3.4 s-1 for CO2 (at pH 8.3) [Nicotiana tabacum, Phaeodactylum tricornutum]; 3.7 s-1 for CO2 (at pH 8.3) [Spinacia oleracea]; 3.8 s-1 for CO2 (at pH 8.3) [Amaranthus hybridus]; 4.4 s-1 for CO2 (at pH 8.3) [Zea mays]; 5.4 s-1 for CO2 (at pH 8.3) [Sorghum bicolor]; 5.8 s-1 for CO2 (at pH 8.3) [Chlamydomonas reinhardtii]; 6.7 s-1 for CO2 (at pH 8.0) [Allochromatium vinosum]; 7.3 s-1 for CO2 (at pH 7.8) [Rhodospirillum rubrum]; 11.6 s-1 for CO2 (at pH 7.8) [Synechococcus sp.]; 13.4 s-1 for CO2 (at pH 7.8) [Synechococcus sp.]
Names used: D-ribulose 1,5-bisphosphate carboxylase/oxygenase [Chlamydomonas reinhardtii, Triticum aestivum, Euglena gracilis, Spinacia oleracea, Zea mays, Nicotiana tabacum, Galdieria sulphuraria, Sorghum bicolor, Rhodospirillum rubrum, Oryza sativa, Synechococcus sp., Allochromatium vinosum, Amaranthus hybridus, Trichormus variabilis, Phaeodactylum tricornutum, Griffithsia monilis, Atriplex glabriuscula]; Rubisco [Chlamydomonas reinhardtii, Triticum aestivum, Euglena gracilis, Spinacia oleracea, Zea mays, Nicotiana tabacum, Galdieria sulphuraria, Sorghum bicolor, Rhodospirillum rubrum, Oryza sativa, Synechococcus sp., Allochromatium vinosum, Amaranthus hybridus, Trichormus variabilis, Phaeodactylum tricornutum, Griffithsia monilis, Atriplex glabriuscula]